PDGF signaling pathway

Organism: multiple species (generic pathway)
Source: PANTHER Pathway P00047

Platelet derived growth factor (PDGF) plays a critical role in cellular proliferation and development. PDGF signaling is initiated upon binding of PDGF to the PDGF receptor complex. The PDGF receptors belong to the family of receptor protein tyrosine kinases (RPTK).
Upon ligand binding, the receptors chains trans-phosphorylate each other, resulting in recruitment of adaptor molecules via SH2 domains and leading to phosphorylation of other cellular proteins.
Medline=1339664
Medline=7888178
Medline=973976
Website=http://www.biocarta.com/pathfiles/h_pdgfPathway.asp
PMID: 1339664
PMID: 7888178
PMID: 973976

Outcomes:
- Gene transcription: activated by: STAT {active}
- Gene transcription: activated by: c-fos {active}
- Gene transcription: activated by: SRF {active}
- Gene transcription: activated by: ELK {active}
- Gene transcription: activated by: Ets {active}
- Gene transcription: activated by: c-Myc {active}
- Gene transcription: activated by: c-Jun {active}

Steps (the source gives no order; links and order are inferred where one step's product is used by another):

(1) Heterodimer association
Inputs: PDGF receptor B [cytoplasm] + PDGF receptor A [cytoplasm] + PDGF
Outputs: Complex (PDGF receptor A/PDGF receptor B) {form 2} [cytoplasm]
Where:
  PDGF receptor B: family of Homo sapiens PDGFRL, PDGFRB; Macaca mulatta PDGFRL, EPHB2, PDGFRB; Mus musculus Pdgfrl, Pdgfrb; Pan troglodytes PDGFRL; Rattus norvegicus Pdgfrl, Pdgfrb
  PDGF receptor A: family of Homo sapiens PDGFRA; Mus musculus Pdgfrl, Pdgfra; Pan troglodytes PDGFRA; Rattus norvegicus Pdgfrl, Pdgfra
  PDGF: family of Homo sapiens PDGFA, PDGFB; Bos taurus PDGFB; Canis lupus familiaris PDGFB; Danio rerio pdgfaa; Gallus gallus PDGF-B; Mus musculus Pdgfa, Pdgfb; Pan troglodytes PDGFB; Rattus norvegicus Pdgfa
  Complex (PDGF receptor A/PDGF receptor B) {form 2} = complex of PDGF receptor B, PDGF receptor A, PDGF
Next: step 2

(2) State transition
Inputs: Complex (PDGF receptor A/PDGF receptor B) {form 2}
Outputs: Complex (PDGF receptor A/PDGF receptor B) {form 1}
Takes place in: cytoplasm
Where:
  Complex (PDGF receptor A/PDGF receptor B) {form 1} = complex of PDGF receptor A {active}, PDGF, PDGF receptor B {active}
Next: step 3, step 43, step 33, step 38, step 23, step 4, step 5

(3) State transition
Inputs: Nck
Outputs: Nck {active}
Takes place in: cytoplasm
Catalysed by: Complex (PDGF receptor A/PDGF receptor B) {form 1}
Where:
  Nck: family of Homo sapiens NCK1, NCK2; Bos taurus NCK1; Canis lupus familiaris NCK1; Gallus gallus NCK1; Macaca mulatta NCK2; Monodelphis domestica NCK2, NCK1; Mus musculus Nck2, Nck1; Pan troglodytes NCK2, NCK1; Rattus norvegicus Nck2
Next: step 7

(4) Heterodimer association
Inputs: Shc + SOS + Grb2
Outputs: Complex (Grb2/Shc/ SOS)
Takes place in: cytoplasm
Catalysed by: Complex (PDGF receptor A/PDGF receptor B) {form 1}
Where:
  Shc: family of Homo sapiens SHC2, SHC1, SHC3; Anopheles gambiae AGAP011463; Bos taurus SHC1; Drosophila melanogaster Shc; Macaca mulatta SHC1; Mus musculus Shc3, Shc1, Shc2; Pan troglodytes SHC1, SHC3; Rattus norvegicus Shc3, Shc1, Shc2
  SOS: family of Homo sapiens SOS2, SOS1; Bos taurus SOS1; Canis lupus familiaris SOS2, SOS1; Dictyostelium discoideum gefE, gefP, gefA, gefR, gefY, gefB; Drosophila melanogaster Sos; Macaca mulatta SOS2; Monodelphis domestica A0A5F8GMH3, SOS2; Mus musculus Sos1, Sos2; Neurospora crassa OR74A NCU06500; Ornithorhynchus anatinus SOS1, SOS2; Pan troglodytes SOS1, SOS2; Rattus norvegicus Sos1, Sos2
  Grb2: family of Homo sapiens GRB2, GRAP2, GRAP, GAB1, GAB2; Anopheles gambiae AGAP011768; Bos taurus GRB2, GAB2, GRAP, GAB1; Caenorhabditis briggsae A0AAE9FGQ9; Caenorhabditis elegans sem-5; Canis lupus familiaris GAB1; Danio rerio grb2b, grb2a; Drosophila melanogaster drk; Gallus gallus GRB2; Macaca mulatta GRAP2, GAB2, GAB1; Monodelphis domestica GAB1; Mus musculus Grap2, Gab2, Gab1, Grb2, Grap; Pan troglodytes GAB1, GAB2, GRAP2, GRB2; Rattus norvegicus Grap, Gab1, Grb2, Gab2; Xenopus tropicalis grb2, nck1
  Complex (Grb2/Shc/ SOS) = complex of SOS {active}, Shc {active}, Grb2 {active}
Next: step 7

(5) State transition
Inputs: RasGAP
Outputs: RasGAP {active}
Takes place in: cytoplasm
Catalysed by: Complex (PDGF receptor A/PDGF receptor B) {form 1}
Where:
  RasGAP: family of Homo sapiens RASA2, RASA4, RASA4B, RASA1; Anopheles gambiae 1273239; Bos taurus RASA2, RASA4B, RASA1; Canis lupus familiaris RASA2; Drosophila melanogaster RasGAP1, vap; Macaca mulatta RASA2, RASA1; Mus musculus Rasal1, Rasa1; Ornithorhynchus anatinus RASA1; Pan troglodytes RASA1, LOC742087, RASA2; Rattus norvegicus Rasa1
Next: step 6

(6) State transition
Inputs: Ras {active}
Outputs: Ras + Pi
Takes place in: cytoplasm
Catalysed by: RasGAP {active}
Where:
  Ras: family of Homo sapiens RAB11B, HRAS, NRAS, RERG; Anopheles gambiae 1269341; Aspergillus nidulans FGSC A4 rasA; Bos taurus NRAS, RERG, RAB11B, KRAS; Caenorhabditis briggsae A0AAE9DLW6, A0AAE9AFB2; Caenorhabditis elegans ras-1, rabr-4, let-60, rabr-3; Candida albicans SC5314 RAS1; Canis lupus familiaris RAB11B; Cryptococcus deneoformans JEC21 RAS1; Danio rerio hrasa, rab11ba, kras, rab11bb, nras, hrasb; Dictyostelium discoideum rasD, rasS, rasG, rasB, rasC; Dictyostelium purpureum rasD, rasB, rasS, rasC, rasG; Drosophila melanogaster Ras85D; Entamoeba histolytica HM-1:IMSS EHI_137700; Gallus gallus RERG, HRAS, RCJMB04_8i9, NRAS, cRhoB; Macaca mulatta RERG, HRAS; Monodelphis domestica NRAS, F7F5X1, KRAS, RAB11B; Mus musculus Hras, Nras, Rab11b, Rerg; Nematostella vectensis NEMVEDRAFT_v1g247341; Neurospora crassa OR74A ras-1; Ornithorhynchus anatinus RHOB; Pan troglodytes RAB11B, HRAS, NRAS, RERG; Rattus norvegicus Nras, Rerg, Rab11b; Saccharomyces cerevisiae S288C RAS2, RAS1; Schizosaccharomyces pombe 972h- ras1; Sclerotinia sclerotiorum 1980 UF-70 SS1G_13801
Next: step 7

(7) State transition
Inputs: Ras + GTP
Outputs: GDP + Ras {active}
Takes place in: cytoplasm
Catalysed by: Complex (Grb2/Shc/ SOS) | Nck {active}
Next: step 8, step 6

(8) State transition
Inputs: Raf
Outputs: Raf {active}
Takes place in: cytoplasm
Catalysed by: Ras {active}
Where:
  Raf: family of Homo sapiens RAF1, BRAF, ARAF; Bos taurus BRAF; Caenorhabditis elegans lin-45; Canis lupus familiaris ARAF, RAF1; Danio rerio braf, raf1a; Drosophila melanogaster Raf; Gallus gallus RAF1, BRAF; Macaca mulatta ARAF, RAF1; Monodelphis domestica F7BRK5; Mus musculus Araf, Raf1, Braf; Pan troglodytes BRAF, RAF1; Rattus norvegicus Raf1, Araf
Next: step 9

(9) State transition
Inputs: MEK + ATP
Outputs: MEK {active} + ADP
Takes place in: cytoplasm
Catalysed by: Raf {active}
Where:
  MEK: family of Homo sapiens MAP2K2, MAP2K1; Bos taurus MAP2K1; Caenorhabditis elegans mek-2; Canis lupus familiaris MAP2K2; Drosophila melanogaster Dsor1; Gallus gallus MAP2K2; Macaca mulatta MAP2K1; Monodelphis domestica MAP2K1; Mus musculus Map2k1, Map2k2; Pan troglodytes MAP2K2, MAP2K1; Rattus norvegicus Map2k2, Map2k1
Next: step 10

(10) State transition
Inputs: ERK + ATP
Outputs: ERK {active} + ADP
Takes place in: cytoplasm
Catalysed by: MEK {active}
Where:
  ERK: family of Homo sapiens MAPK3, MAPK6, MAPK15, MAPK8, MAPK7, MAPK10, MAP3K2, MAPK1, MAP3K4; Arabidopsis thaliana MPK20, MPK19, MPK15, MPK9, MPK1, MPK18, MPK16, MPK2, MPK8; Aspergillus nidulans FGSC A4 mpkB; Bos taurus MAP3K2, MAPK3, MAPK6, MAPK7, MAPK10, MAP3K4; Candida albicans SC5314 CEK1; Canis lupus familiaris MAPK7, MAPK1, MAPK10, MAPK6, MAP3K4; Danio rerio mapk10, mapk1, mapk3; Dictyostelium discoideum erkB; Gallus gallus MAPK10, MAPK8, MAPK6; Macaca mulatta MAPK10, MAPK8, MAP3K4, MAPK15, MAP3K2, MAPK7, MAPK1; Monodelphis domestica F7C2C6, MAPK3, MAPK1, F7AKA6, MAPK6, F7E823; Mus musculus Mapk15, Mapk1, Mapk6, Mapk3, Mapk7, Map3k4, Mapk8, Mapk10, Map3k2; Neurospora crassa OR74A mak-2; Oryza sativa Japonica Group MPK8; Pan troglodytes MAP3K2, MAPK1, MAPK8, MAPK6, MAPK7, MAPK3; Parastagonospora nodorum SN15 A0A7U2HYS4; Rattus norvegicus Mapk3, Mapk6, Mapk15, Mapk1, Map3k4, Map3k2, Mapk10, Mapk7; Sclerotinia sclerotiorum 1980 UF-70 SS1G_11866
Next: step 22, step 11, step 17, step 14

(11) State transition
Inputs: MAPKAPK2 + ATP
Outputs: MAPKAPK2 {active} + ADP
Takes place in: cytoplasm
Catalysed by: ERK {active}
Where:
  MAPKAPK2: family of Homo sapiens MAPKAPK2; Bos taurus MAPKAPK2; Drosophila melanogaster MAPk-Ak2; Gallus gallus MAPKAPK2; Leishmania major MKK2; Macaca mulatta MAPKAPK2; Mus musculus Mapkapk2; Ornithorhynchus anatinus MAPKAPK2; Pan troglodytes MAPKAPK2
Next: step 12

(12) Transport
Inputs: MAPKAPK2 {active} [cytoplasm]
Outputs: MAPKAPK2 {active} [nucleus]
Next: step 13

(13) State transition
Inputs: SRF
Outputs: SRF {active}
Takes place in: nucleus
Catalysed by: MAPKAPK2 {active}
Where:
  SRF: family of Homo sapiens SRF; Bos taurus SRF; Caenorhabditis elegans unc-120; Canis lupus familiaris SRF; Dictyostelium discoideum srfA; Drosophila melanogaster bs; Macaca mulatta SRF; Monodelphis domestica F7FP88; Mus musculus Srf; Pan troglodytes SRF; Rattus norvegicus Srf
Next: Gene transcription

(14) State transition
Inputs: p90RSK + ATP
Outputs: p90RSK {active} + ADP
Takes place in: cytoplasm
Catalysed by: ERK {active}
Where:
  p90RSK: family of Homo sapiens RPS6KA1, RPS6KB2, RPS6KA5, RPS6KA4, RPS6KA2, RPS6KA3, RPS6KC1, RPS6KB1, RPS6KA6; Anopheles gambiae AGAP003040; Bos taurus RPS6KA2, RPS6KA1, RPS6KA5, RPS6KB2, RPS6KB1, RPS6KA4; Caenorhabditis briggsae A0AAE9E6S1; Caenorhabditis elegans rsks-1, rskn-1; Canis lupus familiaris RPS6KB1, RPS6KB2, RPS6KA3, RPS6KC1; Drosophila melanogaster S6kII, JIL-1; Gallus gallus RPS6KA3, RPS6KB1, RPS6KA, RPS6KA5, RPS6KA2; Macaca mulatta RPS6KB1, RPS6KA3, RPS6KB2, RPS6KA5, RPS6KC1, RPS6KA1, RPS6KA4; Monodelphis domestica RPS6KA3, F7BTW0, RPS6KA2; Mus musculus Rps6ka4, Rps6kb2, Rps6kb1, Rps6kl1, Rps6ka1, Rps6ka2, Rps6ka3; Ornithorhynchus anatinus RPS6KB1, RPS6KA3; Pan troglodytes RPS6KA6, RPS6KA5, RPS6KC1, RPS6KB1, RPS6KB2, RPS6KA4, RPS6KA1; Rattus norvegicus Rps6ka3, Rps6kl1, Rps6ka2, Rps6ka4, Rps6kb1, Rps6kb2; Schizosaccharomyces pombe 972h- psk1
Next: step 15

(15) Transport
Inputs: p90RSK {active} [cytoplasm]
Outputs: p90RSK {active} [nucleus]
Next: step 16

(16) State transition
Inputs: c-fos
Outputs: c-fos {active}
Takes place in: nucleus
Catalysed by: p90RSK {active}
Where:
  c-fos: family of Homo sapiens FOS, SRF, USF2; Bos taurus USF2, SRF, FOS; Canis lupus familiaris SRF, FOS; Danio rerio fosab; Macaca mulatta SRF, FOS; Monodelphis domestica FOS, F7FP88; Mus musculus Usf2, Fos, Srf; Pan troglodytes SRF, FOS; Rattus norvegicus Fos, Srf, Usf2; Xenopus tropicalis fos
Next: Gene transcription

(17) Transport
Inputs: ERK {active} [cytoplasm]
Outputs: ERK {active} [nucleus]
Next: step 18, step 19, step 37, step 20, step 21

(18) State transition
Inputs: ATP + c-Jun
Outputs: ADP + c-Jun {active}
Takes place in: nucleus
Catalysed by: ERK {active}
Where:
  c-Jun: family of Homo sapiens JUN; Arabidopsis thaliana CSN5B; Mus musculus Jun; Rattus norvegicus Jun
Next: Gene transcription

(19) State transition
Inputs: ATP + c-Myc
Outputs: c-Myc {active} + ADP
Takes place in: nucleus
Catalysed by: ERK {active}
Where:
  c-Myc: family of Homo sapiens MYCBP, MYC; Arabidopsis thaliana AT2G14045; Bos taurus MYC; Canis lupus familiaris MYCBP, MYC; Danio rerio mycb, myca; Drosophila melanogaster Myc; Macaca mulatta MYC; Mus musculus Myc; Pan troglodytes MYC; Rattus norvegicus Myc, Mycbp
Next: Gene transcription

(20) State transition
Inputs: Ets + ATP
Outputs: Ets {active} + ADP
Takes place in: nucleus
Catalysed by: ERK {active}
Where:
  Ets: family of Homo sapiens ETV3, FLI1, GABPA, EHF, ERF, ELF5, FEV, SPDEF, ETS1, ELF4, ERG, ELF3, ELF1, ELF2; Bos taurus GABPA, EHF, FLI1, ETV3, ERF, FEV, SPDEF, ELF2, ELF5, ERG; Caenorhabditis elegans ast-1; Canis lupus familiaris SPDEF, GABPA, ELF1, ERF; Danio rerio fli1, gabpa; Drosophila melanogaster pnt, Ets97D, Eip74EF, Ets21C; Gallus gallus RCJMB04_20n8, ERG, FLI1; Macaca mulatta ELF2, ETS1, ELF5, ERG, ETV2, ERF, ELF1, ELF3, EHF, GABPA; Monodelphis domestica A0A5F8H773, FEV; Mus musculus Erg, Erf, Ehf, Elf5, Elf1, Fli1, Ets1, Gabpa, Elf4, Spdef, Elf2, Fev, Etv3, Elf3, Etv2; Ornithorhynchus anatinus ERG, EHF, ETS1; Pan troglodytes EHF, ERF, ELF3, ETV3, ELF5, FLI1, ELF1, GABPA, SPDEF, ERG, ELF2; Rattus norvegicus Fli1, Erf, Fev, Ets1, Ehf, Elf1, Elf4, Elf2, Etv3, Gabpa, Elf5, Spdef, Etv2, Erg; Xenopus tropicalis ets1
Next: Gene transcription

(21) State transition
Inputs: ELK + ATP
Outputs: ELK {active} + ADP
Takes place in: nucleus
Catalysed by: ERK {active}
Where:
  ELK: family of Homo sapiens ELK1, ELK4; Macaca mulatta ELK4; Mus musculus Elk4, Elk1; Rattus norvegicus Elk1, Elk4
Next: Gene transcription

(22) State transition
Inputs: MNK1/2 + ATP
Outputs: ADP + MNK1/2 {active}
Takes place in: cytoplasm
Catalysed by: ERK {active}
Where:
  MNK1/2: family of Homo sapiens MKNK1, MKNK2; Bos taurus MKNK1; Macaca mulatta MKNK1, MKNK2; Mus musculus Mknk2, Mknk1; Rattus norvegicus Mknk1, Mknk2; Xenopus tropicalis mknk1

(23) State transition
Inputs: PI3K
Outputs: PI3K {active}
Takes place in: cytoplasm
Catalysed by: Complex (PDGF receptor A/PDGF receptor B) {form 1}
Where:
  PI3K: family of Homo sapiens PIK3R2, PIK3CA, PIK3R3, PIK3CG, PIK3CD, PIK3R1, PIK3CB, PIK3R5, PIK3C3; Arabidopsis thaliana VPS34; Bos taurus PIK3R3, PIK3R1, PIK3R2, PIK3C3, PIK3CA, PIK3CB, PIK3CD; Canis lupus familiaris PIK3R5, PIK3R1, PIK3CB, PIK3C3, PIK3R2, PIK3CA, LOC100856339, PIK3CG; Dictyostelium discoideum pikB, pikC, pikE, pikA; Drosophila melanogaster Pi3K92E; Gallus gallus PIK3CA, PIK3R1; Macaca mulatta PIK3R2, PIK3CB, PIK3CD, PIK3CA, PIK3R1, PIK3R5, PIK3C3, PIK3CG; Monodelphis domestica PIK3CA, PIK3C3, A0A5F8GWH0, PIK3R1; Mus musculus Pik3r1, Pik3c3, Pik3cb, Pik3ca, Pik3cd, Pik3r2, Pik3r3, Pik3cg; Ornithorhynchus anatinus PIK3CB, PIK3R3, PIK3C3, PIK3CA; Pan troglodytes PIK3CA, PIK3CG, PIK3R2, PIK3CB, PIK3R5, PIK3R1, PIK3C3, PIK3R3; Rattus norvegicus Pik3cb, Pik3c3, Pik3r2, Pik3ca, Pik3r3, Pik3cd, Pik3cg; Saccharomyces cerevisiae S288C VPS34; Xenopus tropicalis pik3ca
Next: step 24

(24) State transition
Inputs: PIP2
Outputs: PIP3
Takes place in: cytoplasm
Catalysed by: PI3K {active}
Next: step 25

(25) State transition
Inputs: PDK1/2 + ATP
Outputs: PDK1/2 {active} + ADP
Takes place in: cytoplasm
Catalysed by: PIP3
Where:
  PDK1/2: family of Homo sapiens PDPK1; Arabidopsis thaliana PDPK1; Caenorhabditis elegans W04B5.5, pdk-1; Drosophila melanogaster Pdk1; Gallus gallus PDPK1; Mus musculus Pdpk1; Oryza sativa Japonica Group A0A8J8XIM6; Pan troglodytes PDPK1; Rattus norvegicus Pdpk1; Saccharomyces cerevisiae S288C PKH2, PKH1, PKH3; Schizosaccharomyces pombe 972h- ksg1
Next: step 26

(26) State transition
Inputs: PKB + ATP
Outputs: PKB {active} + ADP
Takes place in: cytoplasm
Catalysed by: PDK1/2 {active}
Where:
  PKB: family of Homo sapiens AKT2; Bos taurus AKT2; Danio rerio akt2; Mus musculus Akt2; Pan troglodytes AKT2; Rattus norvegicus Akt2
Next: step 32, step 28, step 27

(27) State transition
Inputs: PKB {active}
Outputs: PKB + Pi
Takes place in: cytoplasm
Catalysed by: CTMP
Next: step 26

(28) Transport
Inputs: PKB {active} [cytoplasm]
Outputs: PKB {active} [nucleus]
Next: step 29, step 30, step 31

(29) State transition
Inputs: ATP + BAD {active}
Outputs: BAD + ADP
Takes place in: nucleus
Catalysed by: PKB {active}

(30) State transition
Inputs: ATP + mTOR {active}
Outputs: ADP + mTOR
Takes place in: nucleus
Catalysed by: PKB {active}
Where:
  mTOR: family of Drosophila melanogaster mTor

(31) State transition
Inputs: ATP + GSK3 {active}
Outputs: ADP + GSK3
Takes place in: nucleus
Catalysed by: PKB {active}
Where:
  GSK3: family of Homo sapiens GSK3B, NIN, NINL, GSK3A; Arabidopsis thaliana ASK8, ASK1, ASK4, ASK2, ASK3, ASK9, ASK5, ASK7; Bos taurus GSK3A; Caenorhabditis briggsae A0AAE9FL80; Caenorhabditis elegans gsk-3, C44H4.6; Canis lupus familiaris GSK3A; Ciona intestinalis gsk; Danio rerio gsk3ba, gsk3ab, gsk3bb; Dictyostelium discoideum gskA; Drosophila melanogaster Pk34A, gskt; Gallus gallus GSK3A; Macaca mulatta GSK3B, NIN; Monodelphis domestica GSK3B; Mus musculus Gsk3a, Gsk3b, Nin; Neurospora crassa OR74A prk-1; Oryza sativa Japonica Group Os10g0521700, Os01g0252100, Os01g0296100; Pan troglodytes NIN, NINL, GSK3A; Plasmodium falciparum 3D7 PF3D7_0312400; Rattus norvegicus Gsk3b, Gsk3a; Saccharomyces cerevisiae S288C RIM11; Schizosaccharomyces pombe 972h- gsk31, gsk3; Strongylocentrotus purpuratus LOC764638

(32) State transition
Inputs: Ikk + ATP
Outputs: Ikk {active} + ADP
Takes place in: cytoplasm
Catalysed by: PKB {active}
Where:
  Ikk: family of Homo sapiens ELP1, IKBKB, CHUK; Bos taurus IKBKB, CHUK; Canis lupus familiaris IKBKB, CHUK; Macaca mulatta IKBKB, ELP1, CHUK; Mus musculus Ikbkb, Elp1, Chuk; Pan troglodytes IKBKB, CHUK; Rattus norvegicus Chuk, Ikbkb, Elp1

(33) State transition
Inputs: Jak + ATP
Outputs: Jak {active} + ADP
Takes place in: cytoplasm
Catalysed by: Complex (PDGF receptor A/PDGF receptor B) {form 1} | Jak
Where:
  Jak: family of Homo sapiens JAK3, JAK1, JAK2; Bos taurus JAK3, JAK1, JAK2; Canis lupus familiaris JAK1; Danio rerio jak1, jak2a; Gallus gallus JAK1; Macaca mulatta JAK2, JAK1; Monodelphis domestica JAK2; Mus musculus Jak1, Jak3, Jak2; Pan troglodytes JAK3, JAK1, JAK2; Rattus norvegicus Jak2, Jak1
Next: step 34

(34) State transition
Inputs: STAT + ATP
Outputs: STAT {active} + ADP
Takes place in: cytoplasm
Catalysed by: Jak {active}
Where:
  STAT: family of Homo sapiens STAT5B, STAT1, STAT3, STAT2, STAT4, STAT6, STAT5A; Bos taurus STAT3, STAT5B, STAT6, STAT5A; Caenorhabditis elegans sta-1; Canis lupus familiaris STAT3, STAT6, STAT5B, STAT5A; Danio rerio stat5a, stat3, stat4, stat5b, stat1a; Drosophila melanogaster Stat92E; Gallus gallus STAT3; Macaca mulatta STAT1, STAT4, STAT6, STAT5A, STAT2, STAT3; Monodelphis domestica LOC100012174, F7BYN4, LOC100011470, STAT4; Mus musculus Stat5b, Stat5a, Stat2, Stat1, Stat6, Stat4, Stat3; Pan troglodytes STAT2, STAT6, STAT3, STAT5A, STAT1; Rattus norvegicus Stat3, Stat5b
Next: step 35

(35) State transition
Inputs: STAT {active}
Outputs: 2 STAT {active}
Takes place in: cytoplasm
Where:
  STAT {active} (as a complex) = complex of STAT {active}
Next: step 36

(36) Transport
Inputs: 2 STAT {active} [cytoplasm]
Outputs: 2 STAT {active} [nucleus]
Next: step 37

(37) State transition
Inputs: ATP + 2 STAT {active}
Outputs: 2 STAT {active} + ADP
Takes place in: nucleus
Catalysed by: ERK {active}
Next: Gene transcription

(38) State transition
Inputs: PLCgamma
Outputs: PLCgamma {active}
Takes place in: cytoplasm
Catalysed by: Complex (PDGF receptor A/PDGF receptor B) {form 1}
Where:
  PLCgamma: family of Homo sapiens PLCG2, PLCG1; Bos taurus PLCG2, PLCG1; Caenorhabditis briggsae A0AAE9J6A1; Caenorhabditis elegans plc-3; Canis lupus familiaris PLCG1, PLCG2; Drosophila melanogaster sl; Macaca mulatta PLCG1, PLCG2; Monodelphis domestica PLCG1, PLCG2; Mus musculus Plcg2, Plcg1; Pan troglodytes PLCG2, PLCG1; Rattus norvegicus Plcg1
Next: step 39

(39) Dissociation
Inputs: PIP2
Outputs: IP3 + DAG
Takes place in: cytoplasm
Catalysed by: PLCgamma {active}
Next: step 40, step 42

(40) State transition
Inputs: IP3 receptor
Outputs: IP3 receptor {active}
Takes place in: endoplasmic reticulum
Regulated by: IP3 [cytoplasm]
Where:
  IP3 receptor: family of Homo sapiens ITPR1, ITPR2, ITPR3; Anopheles gambiae AGAP006475; Bos taurus ITPR3, ITPR2, ITPR1; Caenorhabditis briggsae A0AAE9EWW3; Caenorhabditis elegans itr-1; Canis lupus familiaris ITPR3; Drosophila melanogaster Itpr; Gallus gallus ITPR2, ITPR1; Macaca mulatta ITPR1, ITPR2; Monodelphis domestica F6VQP7, A0A5F8H1Y0, ITPR2; Mus musculus Itpr1, Itpr3, Itpr2; Pan troglodytes ITPR1, ITPR3, ITPR2; Rattus norvegicus Itpr2, Itpr3, Itpr1; Xenopus tropicalis itpr1
Next: step 41

(41) Transport
Inputs: Ca2+ [endoplasmic reticulum]
Outputs: Ca2+ [cytoplasm]
Activated by: IP3 receptor {active} [endoplasmic reticulum]

(42) State transition
Inputs: PKC
Outputs: PKC {active}
Takes place in: cytoplasm
Catalysed by: DAG
Where:
  PKC: family of Homo sapiens PKN2, PRKCA; Bos taurus PKN2; Candida albicans SC5314 PKC1; Macaca mulatta PKN2, PRKCA; Monodelphis domestica F6RA79; Mus musculus Pkn2, Prkca; Pan troglodytes PKN2, PRKCA; Rattus norvegicus Pkn2; Saccharomyces cerevisiae S288C PKC1; Schizosaccharomyces pombe 972h- pck2

(43) State transition
Inputs: Vav
Outputs: Vav {active}
Takes place in: cytoplasm
Catalysed by: Complex (PDGF receptor A/PDGF receptor B) {form 1}
Where:
  Vav: family of Homo sapiens VAV3, VAV1, VAV2; Anopheles gambiae AGAP010292; Caenorhabditis elegans vav-1; Canis lupus familiaris VAV1, VAV3; Drosophila melanogaster Vav; Macaca mulatta VAV2, VAV3; Monodelphis domestica VAV3; Mus musculus Vav3, Vav2, Vav1; Pan troglodytes VAV3, VAV1, VAV2; Rattus norvegicus Vav3, Vav2
Next: step 44

(44) State transition
Inputs: Rho + GTP
Outputs: Rho {active} + GDP
Takes place in: cytoplasm
Catalysed by: Vav {active}
Where:
  Rho: family of Homo sapiens ARHGAP12, ARHGAP5, SRGAP3, ARHGAP26, SRGAP1, ARHGAP10, ARHGAP8, ARHGAP15, ARHGAP9, ARHGAP1, ARHGAP6, ARHGAP4, ARHGAP42, OPHN1; Bos taurus ARHGAP10, SRGAP1, ARHGAP1, ARHGAP26, ARHGAP15, SRGAP3; Caenorhabditis briggsae A0AAE9EPS2, A0AAE9J7D1; Caenorhabditis elegans rga-6, T04C9.1, rga-1, tag-325, srgp-1; Canis lupus familiaris ARHGAP5, SRGAP2, SRGAP1, ARHGAP15, SRGAP3, ARHGAP1; Danio rerio srgap1b; Drosophila melanogaster RhoGAPp190, Graf, RhoGAP16F, RhoGAP68F; Gallus gallus ARHGAP15, ARHGAP26, SRGAP1; Macaca mulatta ARHGAP26, ARHGAP6, ARHGAP42, ARHGAP9, ARHGAP10, SRGAP3, ARHGAP12, ARHGAP15, SRGAP1, ARHGAP5, ARHGAP1, SRGAP2, OPHN1, ARHGAP8; Monodelphis domestica ARHGAP5, A0A5F8H4H6, ARHGAP15, ARHGAP26, F6W5V4, SRGAP2; Mus musculus Ophn1, Prr5, Srgap3, Arhgap5, Srgap2, Arhgap15, Stard13, Arhgap12, Arhgap1, Dlc1, Arhgap27, Arhgap4, Arhgap42, Srgap1, Stard8, Arhgap10, Arhgap8, Arhgap26, Arhgap6; Ornithorhynchus anatinus ARHGAP5, SRGAP2; Pan troglodytes OPHN1, ARHGAP1, STARD13, ARHGAP26, ARHGAP12, ARHGAP42, ARHGAP15, SRGAP3, ARHGAP9, ARHGAP6, SRGAP2, ARHGAP4, ARHGAP5, ARHGAP10, SRGAP1; Rattus norvegicus Arhgap1, Arhgap4, Srgap2, Dlc1, Srgap1, Srgap3, Arhgap12, Arhgap15, Arhgap26, Arhgap10, Stard8, Stard13, Prr5, Arhgap5, Arhgap8, Arhgap27; Saccharomyces cerevisiae S288C RGD1; Xenopus tropicalis LOC100490096

Genes (125): AKT2, ARAF, ARHGAP1, ARHGAP10, ARHGAP12, ARHGAP15, ARHGAP26, ARHGAP4, ARHGAP42, ARHGAP5, ARHGAP6, ARHGAP8, ARHGAP9, BRAF, CHUK, EHF, ELF1, ELF2, ELF3, ELF4, ELF5, ELK1, ELK4, ELP1, ERF, ERG, ETS1, ETV3, FEV, FLI1, FOS, GAB1, GAB2, GABPA, GRAP, GRAP2, GRB2, GSK3A, GSK3B, HRAS, IKBKB, ITPR1, ITPR2, ITPR3, JAK1, JAK2, JAK3, JUN, MAP2K1, MAP2K2, MAP3K2, MAP3K4, MAPK1, MAPK10, MAPK15, MAPK3, MAPK6, MAPK7, MAPK8, MAPKAPK2, MKNK1, MKNK2, MYC, MYCBP, NCK1, NCK2, NIN, NINL, NRAS, OPHN1, PDGFA, PDGFB, PDGFRA, PDGFRB, PDGFRL, PDPK1, PIK3C3, PIK3CA, PIK3CB, PIK3CD, PIK3CG, PIK3R1, PIK3R2, PIK3R3, PIK3R5, PKN2, PLCG1, PLCG2, PRKCA, RAB11B, RAF1, RASA1, RASA2, RASA4, RASA4B, RERG, RPS6KA1, RPS6KA2, RPS6KA3, RPS6KA4, RPS6KA5, RPS6KA6, RPS6KB1, RPS6KB2, RPS6KC1, SHC1, SHC2, SHC3, SOS1, SOS2, SPDEF, SRF, SRGAP1, SRGAP3, STAT1, STAT2, STAT3, STAT4, STAT5A, STAT5B, STAT6, USF2, VAV1, VAV2, VAV3